# CORO1A
Organism: Homo sapiens
Identifier: P31146
Protein name: Coronin-1A

Regulation collected from pathway and interaction resources:
1. CDK5 (Cyclin-dependent kinase 5) activates CORO1A [SIGNOR, iPTMnet; PMID 26823173]
2. hsa-miR-221 targets the mRNA of CORO1A [miRTarBase; PMID 21226887]
3. hsa-miR-222-3p targets the mRNA of CORO1A [miRTarBase; PMID 21226887]
4. hsa-miR-24-3p targets the mRNA of CORO1A [miRTarBase; PMID 20138800]
5. Phosphorylation at Thr412 by PRKCA [PhosphoSite]
6. Phosphorylation at Thr424 by CDK5 [SIGNOR; PMID 26823173]
7. Binding partners, no direction known: FSD2 [HuRI, IntAct; PMID 25416956, 31515488, 32296183]; IFT20 [HINT, HuRI; PMID 33961781]; STAT3 [InnateDB, Lit-BM-17; PMID 21988832]

Intercellular roles and location: intracellular